MNXR138029: Alkylglycerone phosphate synthase

Reaction: Hydroxy alkyl chain (MNXM18595) + a 1-acylglycerone 3-phosphate (MNXM731566) = Rtotal c (MNXM739608) + 1-alkyldihydroxyacetone phosphate (MNXM741070)
Not balanced or not checked.
Compounds:
- Hydroxy alkyl chain (MNXM18595; biggM:alkylR1oh)
- a 1-acylglycerone 3-phosphate (MNXM731566; chebi:57534), C4H4O7P*, charge -2, SMILES [*]C(=O)OCC(=O)COP(=O)([O-])[O-]
- Rtotal c (MNXM739608; biggM:Rtotal), CO2*, charge -1, SMILES [*]C(=O)[O-]
- 1-alkyldihydroxyacetone phosphate (MNXM741070; biggM:akdhap_hs)

The same reaction in each source database:
- BiGG AGPSx (Alkylglycerone phosphate synthase): H+ + Rtotal c + 1-alkyldihydroxyacetone phosphate = Acyl-dihydroxyacetone phosphate + Hydroxy alkyl chain
